Ankrah2021 - Genome scale metabolic model of Drosophila gut microbe Acetobacter pomorum (BioModels MODEL2002040003): beta-Alanine metabolism
Organism: Acetobacter pomorum
2 reactions and 5 genes.

1. Aminobutyraldehyde dehydrogenase, EC 1.2.1.3
   4-Aminobutanal + H2O + NAD+ → 4-Aminobutanoate + 2 H+ + NADH  (cytoplasm)
   Genes: ApDm4_0183 or ApDm4_1267 or ApDm4_1263 or ApDm4_1858 or ApDm4_0361

2. Beta-Aminopropion aldehyde NAD+ oxidoreductase, EC 1.2.1.3
   beta-Alanine + 2 H+ + NADH ⇌ 3 Aminopropanal + H2O + NAD+  (cytoplasm)
   Genes: ApDm4_0183 or ApDm4_1267 or ApDm4_1263 or ApDm4_0361

Genes: ApDm4_0183, ApDm4_1267, ApDm4_1263, ApDm4_1858, ApDm4_0361